MNXR144140: Trimethylamine-N-oxide reductase (menaquinone)

Reaction: trimethylamine [side 1] + a menaquinone [side 2] + H2O [side 1] = trimethylamine N-oxide [side 1] + a menaquinol [side 2]
Not balanced or not checked. Transport between compartments.
Compounds:
- trimethylamine (MNXM1094294; chebi:58389), C3H10N, charge 1, SMILES C[NH+](C)C
- a menaquinone (MNXM732747; metacycM:Menaquinones), C16H15O2*, charge 0, SMILES [*]C/C(C)=C/CC1=C(C)C(=O)C2=CC=CC=C2C1=O
- H2O (WATER; mnx:WATER), H2O, charge 0, SMILES [H]O[H]
- trimethylamine N-oxide (MNXM736072; chebi:15724), C3H9NO, charge 0, SMILES C[N+](C)(C)[O-]
- a menaquinol (MNXM736185; metacycM:Menaquinols), C16H17O2*, charge 0, SMILES [*]C/C(C)=C/CC1=C(C)C(O)=C2C=CC=CC2=C1O

The same reaction in each source database:
- MetaCyc RXN0-5264 (Trimethylamine-N-oxide reductase (menaquinone)): trimethylamine N-oxide [outside] + H+ [outside] + a menaquinol [inside] => H2O [outside] + trimethylamine [outside] + a menaquinone [inside]
